Type: protein
Organism: Homo sapiens

Targets:
- [this protein] stabilizes PDIK1L by dephosphorylation at Ser216, Ser194. PMID 35021089
- [this protein] stabilizes STK35 by dephosphorylation at Ser413, Ser385. PMID 35021089
- [this protein] stabilizes STK35/PDIK1L (complex) by dephosphorylation. PMID 35021089
- [this protein] increases the expression of HBE1 by transcriptional regulation (indirect). PMID 20932329
- [this protein] increases the expression of HBG1 by transcriptional regulation (indirect). PMID 20932329
- [this protein] increases the expression of HBG2 by transcriptional regulation (indirect). PMID 20932329

Regulator: CTDSPL2
Identifier: Q05D32
Protein name: CTD small phosphatase-like protein 2